Organism: Salmonella paratyphi A (strain ATCC 9150 / SARB42)

Sub-pathway: N-acetyl-alpha-D-glucosamine 1-phosphate from alpha-D-glucosamine 6-phosphate (route II)
Step 2 of 2: Bifunctional protein GlmU, gene glmU (SPA3701), UniProt Q5PKV8, EC 2.7.7.23, 2.3.1.157
  alpha-D-glucosamine 1-phosphate + acetyl-CoA = N-acetyl-alpha-D-glucosamine 1-phosphate + CoA + H(+) [RHEA:13725]
  N-acetyl-alpha-D-glucosamine 1-phosphate + UTP + H(+) = UDP-N-acetyl-alpha-D-glucosamine + diphosphate [RHEA:13509]
  Cofactors: Mg(2+)
  Location: Cytoplasm
  Evidence for the pathway: by sequence model

Sub-pathway: UDP-N-acetyl-alpha-D-glucosamine from N-acetyl-alpha-D-glucosamine 1-phosphate
Step 1 of 1: Bifunctional protein GlmU, gene glmU (SPA3701), UniProt Q5PKV8, EC 2.7.7.23, 2.3.1.157
  alpha-D-glucosamine 1-phosphate + acetyl-CoA = N-acetyl-alpha-D-glucosamine 1-phosphate + CoA + H(+) [RHEA:13725]
  N-acetyl-alpha-D-glucosamine 1-phosphate + UTP + H(+) = UDP-N-acetyl-alpha-D-glucosamine + diphosphate [RHEA:13509]
  Cofactors: Mg(2+)
  Location: Cytoplasm
  Evidence for the pathway: by sequence model

Pathway: UDP-N-acetyl-alpha-D-glucosamine biosynthesis (nucleotide-sugar biosynthesis) in Salmonella paratyphi A (strain ATCC 9150 / SARB42).
